EC 4.2.3.197: eudesmane-5,11-diol synthase

Reaction catalysed:
- (2E,6E)-farnesyl diphosphate + 2 H2O = 7-epi-ent-eudesmane-5,11-diol + diphosphate
Comments:
- Isolated from the plant Zea mays (maize).
Class: Lyases (EC 4.-.-.-) > Carbon-oxygen lyases (EC 4.2.-.-) > Acting on phosphates (EC 4.2.3.-)
Rhea reactions: (2E,6E)-farnesyl diphosphate + 2 H2O = 7-epi-ent-eudesmane-5,11-diol + diphosphate (RHEA:58164)
Cofactors recorded on its proteins: Mg(2+) (2), Mn(2+) (2)
Pathways recorded on its proteins:
- Secondary metabolite biosynthesis; terpenoid biosynthesis (2)

Swiss-Prot proteins (2 in 1 organisms):
- Zea mays (Maize): EDS (A0A1D6EFT8), EDS (A0A3L6G2C1)
